CPD-19723 (cpd36370) in ModelSEED biochemistry

formula C15H3O3R9, charge 0; SMILES *c1c(*)c(*)c(C2Oc3c(*)c(*)c(*)c(*)c3C(=O)C2O)c(*)c1*

Synonyms: a (4S)- 2,3-dehydroflavan-3,4-diol

MetaCyc CPD-19723

Formed in:
- O2 + 2-Oxoglutarate + CPD-11512 <=> H2O + CO2 + Succinate + CPD-19723 (rxn48203)
Consumed in:
- CPD-19723 <=> H2O + 3-OH-Anthocyanidins (rxn45950)
- CPD-19723 <=> CPD-19724 (rxn47362)